Pathway figure: Interleukin (IL)-17RA/RC signaling pathways
Paper: Interleukin 17 Family Cytokines: Signaling Mechanisms, Biological Activities, and Therapeutic Implications. Leticia Monin, et al. Cold Spring Harb Perspect Biol. 2018 Apr;10(4):a028522. PMC5732092, Figure 2
Candidate Homo sapiens genes, from OCR of the figure and alias matching: IL17RC, TRAF2, TRAF6, TRAF5

Caption: Interleukin (IL)-17RA/RC signaling pathways. IL-17A/IL-17F/IL-17A/F binding to the receptor complex enables homotypic interactions between the SEF/IL-17R (SEFIR) domains in the receptor and in the adapter Act1/CIKS. The canonical IL-17 signaling pathway initiates signaling through Act1-induced K63-linked ubiquitylation of TRAF6, thereby activating the mitogen-activated protein kinase (MAPK), CCAAT-enhancer-binding protein β (C/EBPβ), and nuclear factor κB (NF-κB) pathways. This triggers transcriptional activation of downstream target genes, including proinflammatory cytokines, chemokines, and antimicrobial peptides. In turn, noncanonical signaling relies on Act1 phosphorylation at amino acid 311. This recruits TRAF2 and TRAF5, which sequesters the messenger RNA (mRNA)-destabilizing factor ASF/SF2 and recruits the mRNA-stabilizing factor HuR. Together, these two pathways mediate the proinflammatory functions of IL-17A, IL-17F, and IL-17A/F.
